Organism: Bos taurus

Pathways
Cardiolipin Biosynthesis CL(16:0/18:1(9Z)/18:1(9Z)/18:2(9Z,12Z)) (SMP0077431); Cardiolipin Biosynthesis CL(16:0/18:1(9Z)/18:1(9Z)/20:4(5Z,8Z,11Z,14Z)) (SMP0077432); Cardiolipin Biosynthesis CL(16:0/18:1(9Z)/18:1(9Z)/22:5(4Z,7Z,10Z,13Z,16Z)) (SMP0077433); Cardiolipin Biosynthesis CL(16:0/18:1(9Z)/18:1(9Z)/22:5(7Z,10Z,13Z,16Z,19Z)) (SMP0077434); Cardiolipin Biosynthesis CL(16:0/18:1(9Z)/18:1(9Z)/22:6(4Z,7Z,10Z,13Z,16Z,19Z)) (SMP0077435); Cardiolipin Biosynthesis CL(16:0/18:1(9Z)/18:2(9Z,12Z)/16:0) (SMP0077436); Cardiolipin Biosynthesis CL(16:0/18:1(9Z)/18:2(9Z,12Z)/18:1(11Z)) (SMP0077437); Cardiolipin Biosynthesis CL(16:0/18:1(9Z)/18:2(9Z,12Z)/18:1(9Z)) (SMP0077438); Cardiolipin Biosynthesis CL(16:0/18:1(9Z)/18:2(9Z,12Z)/18:2(9Z,12Z)) (SMP0077439); Cardiolipin Biosynthesis CL(16:0/18:1(9Z)/20:4(5Z,8Z,11Z,14Z)/16:0) (SMP0077440); Cardiolipin Biosynthesis CL(16:0/18:1(9Z)/20:4(5Z,8Z,11Z,14Z)/18:1(11Z)) (SMP0077441); Cardiolipin Biosynthesis CL(16:0/18:1(9Z)/20:4(5Z,8Z,11Z,14Z)/18:1(9Z)) (SMP0077442); Cardiolipin Biosynthesis CL(16:0/18:1(9Z)/20:4(5Z,8Z,11Z,14Z)/20:4(5Z,8Z,11Z,14Z)) (SMP0077443); Cardiolipin Biosynthesis CL(16:0/18:1(9Z)/22:5(4Z,7Z,10Z,13Z,16Z)/16:0) (SMP0077444); Cardiolipin Biosynthesis CL(16:0/18:1(9Z)/22:5(4Z,7Z,10Z,13Z,16Z)/18:1(11Z)) (SMP0077445); Cardiolipin Biosynthesis CL(16:0/18:1(9Z)/22:5(4Z,7Z,10Z,13Z,16Z)/18:1(9Z)) (SMP0077446); Cardiolipin Biosynthesis CL(16:0/18:1(9Z)/22:5(4Z,7Z,10Z,13Z,16Z)/22:5(4Z,7Z,10Z,13Z,16Z)) (SMP0077447); Cardiolipin Biosynthesis CL(16:0/18:1(9Z)/22:5(4Z,7Z,10Z,13Z,16Z)/22:5(7Z,10Z,13Z,16Z,19Z)) (SMP0077448); Cardiolipin Biosynthesis CL(16:0/18:1(9Z)/22:5(7Z,10Z,13Z,16Z,19Z)/16:0) (SMP0077449); Cardiolipin Biosynthesis CL(16:0/18:1(9Z)/22:5(7Z,10Z,13Z,16Z,19Z)/18:1(11Z)) (SMP0077450); Cardiolipin Biosynthesis CL(16:0/18:1(9Z)/22:5(7Z,10Z,13Z,16Z,19Z)/18:1(9Z)) (SMP0077451); Cardiolipin Biosynthesis CL(16:0/18:1(9Z)/22:5(7Z,10Z,13Z,16Z,19Z)/22:5(4Z,7Z,10Z,13Z,16Z)) (SMP0077452); Cardiolipin Biosynthesis CL(16:0/18:1(9Z)/22:5(7Z,10Z,13Z,16Z,19Z)/22:5(7Z,10Z,13Z,16Z,19Z)) (SMP0077453); Cardiolipin Biosynthesis CL(16:0/18:1(9Z)/22:6(4Z,7Z,10Z,13Z,16Z,19Z)/16:0) (SMP0077454); Cardiolipin Biosynthesis CL(16:0/18:1(9Z)/22:6(4Z,7Z,10Z,13Z,16Z,19Z)/18:1(11Z)) (SMP0077455); Cardiolipin Biosynthesis CL(16:0/18:1(9Z)/22:6(4Z,7Z,10Z,13Z,16Z,19Z)/18:1(9Z)) (SMP0077456); Cardiolipin Biosynthesis CL(16:0/18:1(9Z)/22:6(4Z,7Z,10Z,13Z,16Z,19Z)/22:6(4Z,7Z,10Z,13Z,16Z,19Z)) (SMP0077457); Cardiolipin Biosynthesis CL(16:0/18:2(9Z,12Z)/16:0/18:2(9Z,12Z)) (SMP0077458); Cardiolipin Biosynthesis CL(16:0/18:2(9Z,12Z)/16:0/20:4(5Z,8Z,11Z,14Z)) (SMP0077459); Cardiolipin Biosynthesis CL(16:0/18:2(9Z,12Z)/16:0/22:5(4Z,7Z,10Z,13Z,16Z)) (SMP0077460); Cardiolipin Biosynthesis CL(16:0/18:2(9Z,12Z)/16:0/22:5(7Z,10Z,13Z,16Z,19Z)) (SMP0077461); Cardiolipin Biosynthesis CL(16:0/18:2(9Z,12Z)/16:0/22:6(4Z,7Z,10Z,13Z,16Z,19Z)) (SMP0077462); Cardiolipin Biosynthesis CL(16:0/18:2(9Z,12Z)/16:1(9Z)/16:0) (SMP0077463); Cardiolipin Biosynthesis CL(16:0/18:2(9Z,12Z)/16:1(9Z)/16:1(9Z)) (SMP0077464); Cardiolipin Biosynthesis CL(16:0/18:2(9Z,12Z)/16:1(9Z)/18:2(9Z,12Z)) (SMP0077465); Cardiolipin Biosynthesis CL(16:0/18:2(9Z,12Z)/18:0/16:0) (SMP0077466); Cardiolipin Biosynthesis CL(16:0/18:2(9Z,12Z)/18:0/18:0) (SMP0077467); Cardiolipin Biosynthesis CL(16:0/18:2(9Z,12Z)/18:0/18:2(9Z,12Z)) (SMP0077468); Cardiolipin Biosynthesis CL(16:0/18:2(9Z,12Z)/18:1(11Z)/16:0) (SMP0077469); Cardiolipin Biosynthesis CL(16:0/18:2(9Z,12Z)/18:1(11Z)/18:1(11Z)) (SMP0077470); Cardiolipin Biosynthesis CL(16:0/18:2(9Z,12Z)/18:1(11Z)/18:1(9Z)) (SMP0077471); Cardiolipin Biosynthesis CL(16:0/18:2(9Z,12Z)/18:1(11Z)/18:2(9Z,12Z)) (SMP0077472); Cardiolipin Biosynthesis CL(16:0/18:2(9Z,12Z)/18:1(9Z)/16:0) (SMP0077473); Cardiolipin Biosynthesis CL(16:0/18:2(9Z,12Z)/18:1(9Z)/18:1(11Z)) (SMP0077474); Cardiolipin Biosynthesis CL(16:0/18:2(9Z,12Z)/18:1(9Z)/18:1(9Z)) (SMP0077475); Cardiolipin Biosynthesis CL(16:0/18:2(9Z,12Z)/18:1(9Z)/18:2(9Z,12Z)) (SMP0077476); Cardiolipin Biosynthesis CL(16:0/18:2(9Z,12Z)/18:2(9Z,12Z)/16:0) (SMP0077477); Cardiolipin Biosynthesis CL(16:0/18:2(9Z,12Z)/18:2(9Z,12Z)/16:1(9Z)) (SMP0077478); Cardiolipin Biosynthesis CL(16:0/18:2(9Z,12Z)/18:2(9Z,12Z)/18:0) (SMP0077479); Cardiolipin Biosynthesis CL(16:0/18:2(9Z,12Z)/18:2(9Z,12Z)/18:1(11Z)) (SMP0077480); Cardiolipin Biosynthesis CL(16:0/18:2(9Z,12Z)/18:2(9Z,12Z)/18:1(9Z)) (SMP0077481); Cardiolipin Biosynthesis CL(16:0/18:2(9Z,12Z)/18:2(9Z,12Z)/18:2(9Z,12Z)) (SMP0077482); Cardiolipin Biosynthesis CL(16:0/18:2(9Z,12Z)/18:2(9Z,12Z)/20:4(5Z,8Z,11Z,14Z)) (SMP0077483); Cardiolipin Biosynthesis CL(16:0/18:2(9Z,12Z)/18:2(9Z,12Z)/22:5(4Z,7Z,10Z,13Z,16Z)) (SMP0077484); Cardiolipin Biosynthesis CL(16:0/18:2(9Z,12Z)/18:2(9Z,12Z)/22:5(7Z,10Z,13Z,16Z,19Z)) (SMP0077485); Cardiolipin Biosynthesis CL(16:0/18:2(9Z,12Z)/18:2(9Z,12Z)/22:6(4Z,7Z,10Z,13Z,16Z,19Z)) (SMP0077486); Cardiolipin Biosynthesis CL(16:0/18:2(9Z,12Z)/20:4(5Z,8Z,11Z,14Z)/16:0) (SMP0077487); Cardiolipin Biosynthesis CL(16:0/18:2(9Z,12Z)/20:4(5Z,8Z,11Z,14Z)/18:2(9Z,12Z)) (SMP0077488); Cardiolipin Biosynthesis CL(16:0/18:2(9Z,12Z)/20:4(5Z,8Z,11Z,14Z)/20:4(5Z,8Z,11Z,14Z)) (SMP0077489); Cardiolipin Biosynthesis CL(16:0/18:2(9Z,12Z)/22:5(4Z,7Z,10Z,13Z,16Z)/16:0) (SMP0077490); Cardiolipin Biosynthesis CL(16:0/18:2(9Z,12Z)/22:5(4Z,7Z,10Z,13Z,16Z)/18:2(9Z,12Z)) (SMP0077491); Cardiolipin Biosynthesis CL(16:0/18:2(9Z,12Z)/22:5(4Z,7Z,10Z,13Z,16Z)/22:5(4Z,7Z,10Z,13Z,16Z)) (SMP0077492); Cardiolipin Biosynthesis CL(16:0/18:2(9Z,12Z)/22:5(4Z,7Z,10Z,13Z,16Z)/22:5(7Z,10Z,13Z,16Z,19Z)) (SMP0077493); Cardiolipin Biosynthesis CL(16:0/18:2(9Z,12Z)/22:5(7Z,10Z,13Z,16Z,19Z)/16:0) (SMP0077494); Cardiolipin Biosynthesis CL(16:0/18:2(9Z,12Z)/22:5(7Z,10Z,13Z,16Z,19Z)/18:2(9Z,12Z)) (SMP0077495); Cardiolipin Biosynthesis CL(16:0/18:2(9Z,12Z)/22:5(7Z,10Z,13Z,16Z,19Z)/22:5(4Z,7Z,10Z,13Z,16Z)) (SMP0077496); Cardiolipin Biosynthesis CL(16:0/18:2(9Z,12Z)/22:5(7Z,10Z,13Z,16Z,19Z)/22:5(7Z,10Z,13Z,16Z,19Z)) (SMP0077497); Cardiolipin Biosynthesis CL(16:0/18:2(9Z,12Z)/22:6(4Z,7Z,10Z,13Z,16Z,19Z)/16:0) (SMP0077498); Cardiolipin Biosynthesis CL(16:0/18:2(9Z,12Z)/22:6(4Z,7Z,10Z,13Z,16Z,19Z)/18:2(9Z,12Z)) (SMP0077499); Cardiolipin Biosynthesis CL(16:0/18:2(9Z,12Z)/22:6(4Z,7Z,10Z,13Z,16Z,19Z)/22:6(4Z,7Z,10Z,13Z,16Z,19Z)) (SMP0077500); Cardiolipin Biosynthesis CL(16:0/20:4(5Z,8Z,11Z,14Z)/16:0/20:4(5Z,8Z,11Z,14Z)) (SMP0077501); Cardiolipin Biosynthesis CL(16:0/20:4(5Z,8Z,11Z,14Z)/16:0/22:5(4Z,7Z,10Z,13Z,16Z)) (SMP0077502); Cardiolipin Biosynthesis CL(16:0/20:4(5Z,8Z,11Z,14Z)/16:0/22:5(7Z,10Z,13Z,16Z,19Z)) (SMP0077503); Cardiolipin Biosynthesis CL(16:0/20:4(5Z,8Z,11Z,14Z)/16:0/22:6(4Z,7Z,10Z,13Z,16Z,19Z)) (SMP0077504); Cardiolipin Biosynthesis CL(16:0/20:4(5Z,8Z,11Z,14Z)/16:1(9Z)/16:0) (SMP0077505); Cardiolipin Biosynthesis CL(16:0/20:4(5Z,8Z,11Z,14Z)/16:1(9Z)/16:1(9Z)) (SMP0077506); Cardiolipin Biosynthesis CL(16:0/20:4(5Z,8Z,11Z,14Z)/16:1(9Z)/20:4(5Z,8Z,11Z,14Z)) (SMP0077507); Cardiolipin Biosynthesis CL(16:0/20:4(5Z,8Z,11Z,14Z)/18:0/16:0) (SMP0077508); Cardiolipin Biosynthesis CL(16:0/20:4(5Z,8Z,11Z,14Z)/18:0/18:0) (SMP0077509); Cardiolipin Biosynthesis CL(16:0/20:4(5Z,8Z,11Z,14Z)/18:0/20:4(5Z,8Z,11Z,14Z)) (SMP0077510); Cardiolipin Biosynthesis CL(16:0/20:4(5Z,8Z,11Z,14Z)/18:1(11Z)/16:0) (SMP0077511); Cardiolipin Biosynthesis CL(16:0/20:4(5Z,8Z,11Z,14Z)/18:1(11Z)/18:1(11Z)) (SMP0077512); Cardiolipin Biosynthesis CL(16:0/20:4(5Z,8Z,11Z,14Z)/18:1(11Z)/18:1(9Z)) (SMP0077513); Cardiolipin Biosynthesis CL(16:0/20:4(5Z,8Z,11Z,14Z)/18:1(11Z)/20:4(5Z,8Z,11Z,14Z)) (SMP0077514); Cardiolipin Biosynthesis CL(16:0/20:4(5Z,8Z,11Z,14Z)/18:1(9Z)/16:0) (SMP0077515); Cardiolipin Biosynthesis CL(16:0/20:4(5Z,8Z,11Z,14Z)/18:1(9Z)/18:1(11Z)) (SMP0077516); Cardiolipin Biosynthesis CL(16:0/20:4(5Z,8Z,11Z,14Z)/18:1(9Z)/18:1(9Z)) (SMP0077517); Cardiolipin Biosynthesis CL(16:0/20:4(5Z,8Z,11Z,14Z)/18:1(9Z)/20:4(5Z,8Z,11Z,14Z)) (SMP0077518); Cardiolipin Biosynthesis CL(16:0/20:4(5Z,8Z,11Z,14Z)/18:2(9Z,12Z)/16:0) (SMP0077519); Cardiolipin Biosynthesis CL(16:0/20:4(5Z,8Z,11Z,14Z)/18:2(9Z,12Z)/18:2(9Z,12Z)) (SMP0077520); Cardiolipin Biosynthesis CL(16:0/20:4(5Z,8Z,11Z,14Z)/18:2(9Z,12Z)/20:4(5Z,8Z,11Z,14Z)) (SMP0077521); Cardiolipin Biosynthesis CL(16:0/20:4(5Z,8Z,11Z,14Z)/20:4(5Z,8Z,11Z,14Z)/16:0) (SMP0077522); Cardiolipin Biosynthesis CL(16:0/20:4(5Z,8Z,11Z,14Z)/20:4(5Z,8Z,11Z,14Z)/16:1(9Z)) (SMP0077523); Cardiolipin Biosynthesis CL(16:0/20:4(5Z,8Z,11Z,14Z)/20:4(5Z,8Z,11Z,14Z)/18:0) (SMP0077524); Cardiolipin Biosynthesis CL(16:0/20:4(5Z,8Z,11Z,14Z)/20:4(5Z,8Z,11Z,14Z)/18:1(11Z)) (SMP0077525); Cardiolipin Biosynthesis CL(16:0/20:4(5Z,8Z,11Z,14Z)/20:4(5Z,8Z,11Z,14Z)/18:1(9Z)) (SMP0077526); Cardiolipin Biosynthesis CL(16:0/20:4(5Z,8Z,11Z,14Z)/20:4(5Z,8Z,11Z,14Z)/18:2(9Z,12Z)) (SMP0077527); Cardiolipin Biosynthesis CL(16:0/20:4(5Z,8Z,11Z,14Z)/20:4(5Z,8Z,11Z,14Z)/20:4(5Z,8Z,11Z,14Z)) (SMP0077528); Cardiolipin Biosynthesis CL(16:0/20:4(5Z,8Z,11Z,14Z)/20:4(5Z,8Z,11Z,14Z)/22:5(4Z,7Z,10Z,13Z,16Z)) (SMP0077529); Cardiolipin Biosynthesis CL(16:0/20:4(5Z,8Z,11Z,14Z)/20:4(5Z,8Z,11Z,14Z)/22:5(7Z,10Z,13Z,16Z,19Z)) (SMP0077530); Cardiolipin Biosynthesis CL(16:0/20:4(5Z,8Z,11Z,14Z)/20:4(5Z,8Z,11Z,14Z)/22:6(4Z,7Z,10Z,13Z,16Z,19Z)) (SMP0077531); Cardiolipin Biosynthesis CL(16:0/20:4(5Z,8Z,11Z,14Z)/22:5(4Z,7Z,10Z,13Z,16Z)/16:0) (SMP0077532); Cardiolipin Biosynthesis CL(16:0/20:4(5Z,8Z,11Z,14Z)/22:5(4Z,7Z,10Z,13Z,16Z)/20:4(5Z,8Z,11Z,14Z)) (SMP0077533); Cardiolipin Biosynthesis CL(16:0/20:4(5Z,8Z,11Z,14Z)/22:5(4Z,7Z,10Z,13Z,16Z)/22:5(4Z,7Z,10Z,13Z,16Z)) (SMP0077534); Cardiolipin Biosynthesis CL(16:0/20:4(5Z,8Z,11Z,14Z)/22:5(4Z,7Z,10Z,13Z,16Z)/22:5(7Z,10Z,13Z,16Z,19Z)) (SMP0077535); Cardiolipin Biosynthesis CL(16:0/20:4(5Z,8Z,11Z,14Z)/22:5(7Z,10Z,13Z,16Z,19Z)/16:0) (SMP0077536); Cardiolipin Biosynthesis CL(16:0/20:4(5Z,8Z,11Z,14Z)/22:5(7Z,10Z,13Z,16Z,19Z)/20:4(5Z,8Z,11Z,14Z)) (SMP0077537); Cardiolipin Biosynthesis CL(16:0/20:4(5Z,8Z,11Z,14Z)/22:5(7Z,10Z,13Z,16Z,19Z)/22:5(4Z,7Z,10Z,13Z,16Z)) (SMP0077538); Cardiolipin Biosynthesis CL(16:0/20:4(5Z,8Z,11Z,14Z)/22:5(7Z,10Z,13Z,16Z,19Z)/22:5(7Z,10Z,13Z,16Z,19Z)) (SMP0077539); Cardiolipin Biosynthesis CL(16:0/20:4(5Z,8Z,11Z,14Z)/22:6(4Z,7Z,10Z,13Z,16Z,19Z)/16:0) (SMP0077540); Cardiolipin Biosynthesis CL(16:0/20:4(5Z,8Z,11Z,14Z)/22:6(4Z,7Z,10Z,13Z,16Z,19Z)/20:4(5Z,8Z,11Z,14Z)) (SMP0077541); Cardiolipin Biosynthesis CL(16:0/20:4(5Z,8Z,11Z,14Z)/22:6(4Z,7Z,10Z,13Z,16Z,19Z)/22:6(4Z,7Z,10Z,13Z,16Z,19Z)) (SMP0077542); Cardiolipin Biosynthesis CL(16:0/22:5(4Z,7Z,10Z,13Z,16Z)/16:0/22:5(4Z,7Z,10Z,13Z,16Z)) (SMP0077543); Cardiolipin Biosynthesis CL(16:0/22:5(4Z,7Z,10Z,13Z,16Z)/16:0/22:5(7Z,10Z,13Z,16Z,19Z)) (SMP0077544); Cardiolipin Biosynthesis CL(16:0/22:5(4Z,7Z,10Z,13Z,16Z)/16:0/22:6(4Z,7Z,10Z,13Z,16Z,19Z)) (SMP0077545); Cardiolipin Biosynthesis CL(16:0/22:5(4Z,7Z,10Z,13Z,16Z)/16:1(9Z)/16:0) (SMP0077546); Cardiolipin Biosynthesis CL(16:0/22:5(4Z,7Z,10Z,13Z,16Z)/16:1(9Z)/16:1(9Z)) (SMP0077547); Cardiolipin Biosynthesis CL(16:0/22:5(4Z,7Z,10Z,13Z,16Z)/16:1(9Z)/22:5(4Z,7Z,10Z,13Z,16Z)) (SMP0077548); Cardiolipin Biosynthesis CL(16:0/22:5(4Z,7Z,10Z,13Z,16Z)/16:1(9Z)/22:5(7Z,10Z,13Z,16Z,19Z)) (SMP0077549); Cardiolipin Biosynthesis CL(16:0/22:5(4Z,7Z,10Z,13Z,16Z)/18:0/16:0) (SMP0077550); Cardiolipin Biosynthesis CL(16:0/22:5(4Z,7Z,10Z,13Z,16Z)/18:0/18:0) (SMP0077551); Cardiolipin Biosynthesis CL(16:0/22:5(4Z,7Z,10Z,13Z,16Z)/18:0/22:5(4Z,7Z,10Z,13Z,16Z)) (SMP0077552); Cardiolipin Biosynthesis CL(16:0/22:5(4Z,7Z,10Z,13Z,16Z)/18:0/22:5(7Z,10Z,13Z,16Z,19Z)) (SMP0077553); Cardiolipin Biosynthesis CL(16:0/22:5(4Z,7Z,10Z,13Z,16Z)/18:1(11Z)/16:0) (SMP0077554); Cardiolipin Biosynthesis CL(16:0/22:5(4Z,7Z,10Z,13Z,16Z)/18:1(11Z)/18:1(11Z)) (SMP0077555); Cardiolipin Biosynthesis CL(16:0/22:5(4Z,7Z,10Z,13Z,16Z)/18:1(11Z)/18:1(9Z)) (SMP0077556); Cardiolipin Biosynthesis CL(16:0/22:5(4Z,7Z,10Z,13Z,16Z)/18:1(11Z)/22:5(4Z,7Z,10Z,13Z,16Z)) (SMP0077557); Cardiolipin Biosynthesis CL(16:0/22:5(4Z,7Z,10Z,13Z,16Z)/18:1(11Z)/22:5(7Z,10Z,13Z,16Z,19Z)) (SMP0077558); Cardiolipin Biosynthesis CL(16:0/22:5(4Z,7Z,10Z,13Z,16Z)/18:1(9Z)/16:0) (SMP0077559); Cardiolipin Biosynthesis CL(16:0/22:5(4Z,7Z,10Z,13Z,16Z)/18:1(9Z)/18:1(11Z)) (SMP0077560); Cardiolipin Biosynthesis CL(16:0/22:5(4Z,7Z,10Z,13Z,16Z)/18:1(9Z)/18:1(9Z)) (SMP0077561); Cardiolipin Biosynthesis CL(16:0/22:5(4Z,7Z,10Z,13Z,16Z)/18:1(9Z)/22:5(4Z,7Z,10Z,13Z,16Z)) (SMP0077562); Cardiolipin Biosynthesis CL(16:0/22:5(4Z,7Z,10Z,13Z,16Z)/18:1(9Z)/22:5(7Z,10Z,13Z,16Z,19Z)) (SMP0077563); Cardiolipin Biosynthesis CL(16:0/22:5(4Z,7Z,10Z,13Z,16Z)/18:2(9Z,12Z)/16:0) (SMP0077564); Cardiolipin Biosynthesis CL(16:0/22:5(4Z,7Z,10Z,13Z,16Z)/18:2(9Z,12Z)/18:2(9Z,12Z)) (SMP0077565); Cardiolipin Biosynthesis CL(16:0/22:5(4Z,7Z,10Z,13Z,16Z)/18:2(9Z,12Z)/22:5(4Z,7Z,10Z,13Z,16Z)) (SMP0077566); Cardiolipin Biosynthesis CL(16:0/22:5(4Z,7Z,10Z,13Z,16Z)/18:2(9Z,12Z)/22:5(7Z,10Z,13Z,16Z,19Z)) (SMP0077567); Cardiolipin Biosynthesis CL(16:0/22:5(4Z,7Z,10Z,13Z,16Z)/20:4(5Z,8Z,11Z,14Z)/16:0) (SMP0077568); Cardiolipin Biosynthesis CL(16:0/22:5(4Z,7Z,10Z,13Z,16Z)/20:4(5Z,8Z,11Z,14Z)/20:4(5Z,8Z,11Z,14Z)) (SMP0077569); Cardiolipin Biosynthesis CL(16:0/22:5(4Z,7Z,10Z,13Z,16Z)/20:4(5Z,8Z,11Z,14Z)/22:5(4Z,7Z,10Z,13Z,16Z)) (SMP0077570); Cardiolipin Biosynthesis CL(16:0/22:5(4Z,7Z,10Z,13Z,16Z)/20:4(5Z,8Z,11Z,14Z)/22:5(7Z,10Z,13Z,16Z,19Z)) (SMP0077571); Cardiolipin Biosynthesis CL(16:0/22:5(4Z,7Z,10Z,13Z,16Z)/22:5(4Z,7Z,10Z,13Z,16Z)/16:0) (SMP0077572); Cardiolipin Biosynthesis CL(16:0/22:5(4Z,7Z,10Z,13Z,16Z)/22:5(4Z,7Z,10Z,13Z,16Z)/16:1(9Z)) (SMP0077573); Cardiolipin Biosynthesis CL(16:0/22:5(4Z,7Z,10Z,13Z,16Z)/22:5(4Z,7Z,10Z,13Z,16Z)/18:0) (SMP0077574); Cardiolipin Biosynthesis CL(16:0/22:5(4Z,7Z,10Z,13Z,16Z)/22:5(4Z,7Z,10Z,13Z,16Z)/18:1(11Z)) (SMP0077575); Cardiolipin Biosynthesis CL(16:0/22:5(4Z,7Z,10Z,13Z,16Z)/22:5(4Z,7Z,10Z,13Z,16Z)/18:1(9Z)) (SMP0077576); Cardiolipin Biosynthesis CL(16:0/22:5(4Z,7Z,10Z,13Z,16Z)/22:5(4Z,7Z,10Z,13Z,16Z)/18:2(9Z,12Z)) (SMP0077577); Cardiolipin Biosynthesis CL(16:0/22:5(4Z,7Z,10Z,13Z,16Z)/22:5(4Z,7Z,10Z,13Z,16Z)/20:4(5Z,8Z,11Z,14Z)) (SMP0077578); Cardiolipin Biosynthesis CL(16:0/22:5(4Z,7Z,10Z,13Z,16Z)/22:5(4Z,7Z,10Z,13Z,16Z)/22:5(4Z,7Z,10Z,13Z,16Z)) (SMP0077579); Cardiolipin Biosynthesis CL(16:0/22:5(4Z,7Z,10Z,13Z,16Z)/22:5(4Z,7Z,10Z,13Z,16Z)/22:5(7Z,10Z,13Z,16Z,19Z)) (SMP0077580); Cardiolipin Biosynthesis CL(16:0/22:5(4Z,7Z,10Z,13Z,16Z)/22:5(4Z,7Z,10Z,13Z,16Z)/22:6(4Z,7Z,10Z,13Z,16Z,19Z)) (SMP0077581); Cardiolipin Biosynthesis CL(16:0/22:5(4Z,7Z,10Z,13Z,16Z)/22:5(7Z,10Z,13Z,16Z,19Z)/16:0) (SMP0077582); Cardiolipin Biosynthesis CL(16:0/22:5(4Z,7Z,10Z,13Z,16Z)/22:5(7Z,10Z,13Z,16Z,19Z)/16:1(9Z)) (SMP0077583); Cardiolipin Biosynthesis CL(16:0/22:5(4Z,7Z,10Z,13Z,16Z)/22:5(7Z,10Z,13Z,16Z,19Z)/18:0) (SMP0077584); Cardiolipin Biosynthesis CL(16:0/22:5(4Z,7Z,10Z,13Z,16Z)/22:5(7Z,10Z,13Z,16Z,19Z)/18:1(11Z)) (SMP0077585); Cardiolipin Biosynthesis CL(16:0/22:5(4Z,7Z,10Z,13Z,16Z)/22:5(7Z,10Z,13Z,16Z,19Z)/18:1(9Z)) (SMP0077586); Cardiolipin Biosynthesis CL(16:0/22:5(4Z,7Z,10Z,13Z,16Z)/22:5(7Z,10Z,13Z,16Z,19Z)/18:2(9Z,12Z)) (SMP0077587); Cardiolipin Biosynthesis CL(16:0/22:5(4Z,7Z,10Z,13Z,16Z)/22:5(7Z,10Z,13Z,16Z,19Z)/20:4(5Z,8Z,11Z,14Z)) (SMP0077588); Cardiolipin Biosynthesis CL(16:0/22:5(4Z,7Z,10Z,13Z,16Z)/22:5(7Z,10Z,13Z,16Z,19Z)/22:5(4Z,7Z,10Z,13Z,16Z)) (SMP0077589); Cardiolipin Biosynthesis CL(16:0/22:5(4Z,7Z,10Z,13Z,16Z)/22:5(7Z,10Z,13Z,16Z,19Z)/22:5(7Z,10Z,13Z,16Z,19Z)) (SMP0077590); Cardiolipin Biosynthesis CL(16:0/22:5(4Z,7Z,10Z,13Z,16Z)/22:5(7Z,10Z,13Z,16Z,19Z)/22:6(4Z,7Z,10Z,13Z,16Z,19Z)) (SMP0077592); Cardiolipin Biosynthesis CL(16:0/22:5(4Z,7Z,10Z,13Z,16Z)/22:6(4Z,7Z,10Z,13Z,16Z,19Z)/16:0) (SMP0077593); Cardiolipin Biosynthesis CL(16:0/22:5(4Z,7Z,10Z,13Z,16Z)/22:6(4Z,7Z,10Z,13Z,16Z,19Z)/22:5(4Z,7Z,10Z,13Z,16Z)) (SMP0077594); Cardiolipin Biosynthesis CL(16:0/22:5(4Z,7Z,10Z,13Z,16Z)/22:6(4Z,7Z,10Z,13Z,16Z,19Z)/22:5(7Z,10Z,13Z,16Z,19Z)) (SMP0077595); Cardiolipin Biosynthesis CL(16:0/22:5(4Z,7Z,10Z,13Z,16Z)/22:6(4Z,7Z,10Z,13Z,16Z,19Z)/22:6(4Z,7Z,10Z,13Z,16Z,19Z)) (SMP0077596); Cardiolipin Biosynthesis CL(16:0/22:5(7Z,10Z,13Z,16Z,19Z)/16:0/22:5(7Z,10Z,13Z,16Z,19Z)) (SMP0077597); Cardiolipin Biosynthesis CL(16:0/22:5(7Z,10Z,13Z,16Z,19Z)/16:0/22:6(4Z,7Z,10Z,13Z,16Z,19Z)) (SMP0077598); Cardiolipin Biosynthesis CL(16:0/22:5(7Z,10Z,13Z,16Z,19Z)/16:1(9Z)/16:0) (SMP0077599); Cardiolipin Biosynthesis CL(16:0/22:5(7Z,10Z,13Z,16Z,19Z)/16:1(9Z)/16:1(9Z)) (SMP0077600); Cardiolipin Biosynthesis CL(16:0/22:5(7Z,10Z,13Z,16Z,19Z)/16:1(9Z)/22:5(4Z,7Z,10Z,13Z,16Z)) (SMP0077601); Cardiolipin Biosynthesis CL(16:0/22:5(7Z,10Z,13Z,16Z,19Z)/16:1(9Z)/22:5(7Z,10Z,13Z,16Z,19Z)) (SMP0077602); Cardiolipin Biosynthesis CL(16:0/22:5(7Z,10Z,13Z,16Z,19Z)/18:0/16:0) (SMP0077603); Cardiolipin Biosynthesis CL(16:0/22:5(7Z,10Z,13Z,16Z,19Z)/18:0/18:0) (SMP0077604); Cardiolipin Biosynthesis CL(16:0/22:5(7Z,10Z,13Z,16Z,19Z)/18:0/22:5(4Z,7Z,10Z,13Z,16Z)) (SMP0077605); Cardiolipin Biosynthesis CL(16:0/22:5(7Z,10Z,13Z,16Z,19Z)/18:0/22:5(7Z,10Z,13Z,16Z,19Z)) (SMP0077606); Cardiolipin Biosynthesis CL(16:0/22:5(7Z,10Z,13Z,16Z,19Z)/18:1(11Z)/16:0) (SMP0077607); Cardiolipin Biosynthesis CL(16:0/22:5(7Z,10Z,13Z,16Z,19Z)/18:1(11Z)/18:1(11Z)) (SMP0077608); Cardiolipin Biosynthesis CL(16:0/22:5(7Z,10Z,13Z,16Z,19Z)/18:1(11Z)/18:1(9Z)) (SMP0077609); Cardiolipin Biosynthesis CL(16:0/22:5(7Z,10Z,13Z,16Z,19Z)/18:1(11Z)/22:5(4Z,7Z,10Z,13Z,16Z)) (SMP0077610); Cardiolipin Biosynthesis CL(16:0/22:5(7Z,10Z,13Z,16Z,19Z)/18:1(11Z)/22:5(7Z,10Z,13Z,16Z,19Z)) (SMP0077611); Cardiolipin Biosynthesis CL(16:0/22:5(7Z,10Z,13Z,16Z,19Z)/18:1(9Z)/16:0) (SMP0077612); Cardiolipin Biosynthesis CL(16:0/22:5(7Z,10Z,13Z,16Z,19Z)/18:1(9Z)/18:1(11Z)) (SMP0077613); Cardiolipin Biosynthesis CL(16:0/22:5(7Z,10Z,13Z,16Z,19Z)/18:1(9Z)/18:1(9Z)) (SMP0077614); Cardiolipin Biosynthesis CL(16:0/22:5(7Z,10Z,13Z,16Z,19Z)/18:1(9Z)/22:5(4Z,7Z,10Z,13Z,16Z)) (SMP0077615); Cardiolipin Biosynthesis CL(16:0/22:5(7Z,10Z,13Z,16Z,19Z)/18:1(9Z)/22:5(7Z,10Z,13Z,16Z,19Z)) (SMP0077616); Cardiolipin Biosynthesis CL(16:0/22:5(7Z,10Z,13Z,16Z,19Z)/18:2(9Z,12Z)/16:0) (SMP0077617); Cardiolipin Biosynthesis CL(16:0/22:5(7Z,10Z,13Z,16Z,19Z)/18:2(9Z,12Z)/18:2(9Z,12Z)) (SMP0077618); Cardiolipin Biosynthesis CL(16:0/22:5(7Z,10Z,13Z,16Z,19Z)/18:2(9Z,12Z)/22:5(4Z,7Z,10Z,13Z,16Z)) (SMP0077619); Cardiolipin Biosynthesis CL(16:0/22:5(7Z,10Z,13Z,16Z,19Z)/18:2(9Z,12Z)/22:5(7Z,10Z,13Z,16Z,19Z)) (SMP0077620); Cardiolipin Biosynthesis CL(16:0/22:5(7Z,10Z,13Z,16Z,19Z)/20:4(5Z,8Z,11Z,14Z)/16:0) (SMP0077621); Cardiolipin Biosynthesis CL(16:0/22:5(7Z,10Z,13Z,16Z,19Z)/20:4(5Z,8Z,11Z,14Z)/20:4(5Z,8Z,11Z,14Z)) (SMP0077622); Cardiolipin Biosynthesis CL(16:0/22:5(7Z,10Z,13Z,16Z,19Z)/20:4(5Z,8Z,11Z,14Z)/22:5(4Z,7Z,10Z,13Z,16Z)) (SMP0077623); Cardiolipin Biosynthesis CL(16:0/22:5(7Z,10Z,13Z,16Z,19Z)/20:4(5Z,8Z,11Z,14Z)/22:5(7Z,10Z,13Z,16Z,19Z)) (SMP0077624); Cardiolipin Biosynthesis CL(16:0/22:5(7Z,10Z,13Z,16Z,19Z)/22:5(4Z,7Z,10Z,13Z,16Z)/16:0) (SMP0077625); Cardiolipin Biosynthesis CL(16:0/22:5(7Z,10Z,13Z,16Z,19Z)/22:5(4Z,7Z,10Z,13Z,16Z)/16:1(9Z)) (SMP0077626); Cardiolipin Biosynthesis CL(16:0/22:5(7Z,10Z,13Z,16Z,19Z)/22:5(4Z,7Z,10Z,13Z,16Z)/18:0) (SMP0077627); Cardiolipin Biosynthesis CL(16:0/22:5(7Z,10Z,13Z,16Z,19Z)/22:5(4Z,7Z,10Z,13Z,16Z)/18:1(11Z)) (SMP0077628); Cardiolipin Biosynthesis CL(16:0/22:5(7Z,10Z,13Z,16Z,19Z)/22:5(4Z,7Z,10Z,13Z,16Z)/18:1(9Z)) (SMP0077629); Cardiolipin Biosynthesis CL(16:0/22:5(7Z,10Z,13Z,16Z,19Z)/22:5(4Z,7Z,10Z,13Z,16Z)/18:2(9Z,12Z)) (SMP0077630); Cardiolipin Biosynthesis CL(16:0/22:5(7Z,10Z,13Z,16Z,19Z)/22:5(4Z,7Z,10Z,13Z,16Z)/20:4(5Z,8Z,11Z,14Z)) (SMP0077631); Cardiolipin Biosynthesis CL(16:0/22:5(7Z,10Z,13Z,16Z,19Z)/22:5(4Z,7Z,10Z,13Z,16Z)/22:5(4Z,7Z,10Z,13Z,16Z)) (SMP0077632); Cardiolipin Biosynthesis CL(16:0/22:5(7Z,10Z,13Z,16Z,19Z)/22:5(4Z,7Z,10Z,13Z,16Z)/22:5(7Z,10Z,13Z,16Z,19Z)) (SMP0077633); Cardiolipin Biosynthesis CL(16:0/22:5(7Z,10Z,13Z,16Z,19Z)/22:5(4Z,7Z,10Z,13Z,16Z)/22:6(4Z,7Z,10Z,13Z,16Z,19Z)) (SMP0077634); Cardiolipin Biosynthesis CL(16:0/22:5(7Z,10Z,13Z,16Z,19Z)/22:5(7Z,10Z,13Z,16Z,19Z)/16:0) (SMP0077635); Cardiolipin Biosynthesis CL(16:0/22:5(7Z,10Z,13Z,16Z,19Z)/22:5(7Z,10Z,13Z,16Z,19Z)/16:1(9Z)) (SMP0077636); Cardiolipin Biosynthesis CL(16:0/22:5(7Z,10Z,13Z,16Z,19Z)/22:5(7Z,10Z,13Z,16Z,19Z)/18:0) (SMP0077637); Cardiolipin Biosynthesis CL(16:0/22:5(7Z,10Z,13Z,16Z,19Z)/22:5(7Z,10Z,13Z,16Z,19Z)/18:1(11Z)) (SMP0077638); Cardiolipin Biosynthesis CL(16:0/22:5(7Z,10Z,13Z,16Z,19Z)/22:5(7Z,10Z,13Z,16Z,19Z)/18:1(9Z)) (SMP0077639); Cardiolipin Biosynthesis CL(16:0/22:5(7Z,10Z,13Z,16Z,19Z)/22:5(7Z,10Z,13Z,16Z,19Z)/18:2(9Z,12Z)) (SMP0077640); Cardiolipin Biosynthesis CL(16:0/22:5(7Z,10Z,13Z,16Z,19Z)/22:5(7Z,10Z,13Z,16Z,19Z)/20:4(5Z,8Z,11Z,14Z)) (SMP0077641); Cardiolipin Biosynthesis CL(16:0/22:5(7Z,10Z,13Z,16Z,19Z)/22:5(7Z,10Z,13Z,16Z,19Z)/22:5(4Z,7Z,10Z,13Z,16Z)) (SMP0077642); Cardiolipin Biosynthesis CL(16:0/22:5(7Z,10Z,13Z,16Z,19Z)/22:5(7Z,10Z,13Z,16Z,19Z)/22:5(7Z,10Z,13Z,16Z,19Z)) (SMP0077643); Cardiolipin Biosynthesis CL(16:0/22:5(7Z,10Z,13Z,16Z,19Z)/22:5(7Z,10Z,13Z,16Z,19Z)/22:6(4Z,7Z,10Z,13Z,16Z,19Z)) (SMP0077644); Cardiolipin Biosynthesis CL(16:0/22:5(7Z,10Z,13Z,16Z,19Z)/22:6(4Z,7Z,10Z,13Z,16Z,19Z)/16:0) (SMP0077645); Cardiolipin Biosynthesis CL(16:0/22:5(7Z,10Z,13Z,16Z,19Z)/22:6(4Z,7Z,10Z,13Z,16Z,19Z)/22:5(4Z,7Z,10Z,13Z,16Z)) (SMP0077646); Cardiolipin Biosynthesis CL(16:0/22:5(7Z,10Z,13Z,16Z,19Z)/22:6(4Z,7Z,10Z,13Z,16Z,19Z)/22:5(7Z,10Z,13Z,16Z,19Z)) (SMP0077647); Cardiolipin Biosynthesis CL(16:0/22:5(7Z,10Z,13Z,16Z,19Z)/22:6(4Z,7Z,10Z,13Z,16Z,19Z)/22:6(4Z,7Z,10Z,13Z,16Z,19Z)) (SMP0077648); Cardiolipin Biosynthesis CL(16:0/22:6(4Z,7Z,10Z,13Z,16Z,19Z)/16:0/22:6(4Z,7Z,10Z,13Z,16Z,19Z)) (SMP0077649); Cardiolipin Biosynthesis CL(16:0/22:6(4Z,7Z,10Z,13Z,16Z,19Z)/16:1(9Z)/16:0) (SMP0077650); Cardiolipin Biosynthesis CL(16:0/22:6(4Z,7Z,10Z,13Z,16Z,19Z)/16:1(9Z)/16:1(9Z)) (SMP0077651); Cardiolipin Biosynthesis CL(16:0/22:6(4Z,7Z,10Z,13Z,16Z,19Z)/16:1(9Z)/22:6(4Z,7Z,10Z,13Z,16Z,19Z)) (SMP0077652); Cardiolipin Biosynthesis CL(16:0/22:6(4Z,7Z,10Z,13Z,16Z,19Z)/18:0/16:0) (SMP0077653); Cardiolipin Biosynthesis CL(16:0/22:6(4Z,7Z,10Z,13Z,16Z,19Z)/18:0/18:0) (SMP0077654); Cardiolipin Biosynthesis CL(16:0/22:6(4Z,7Z,10Z,13Z,16Z,19Z)/18:0/22:6(4Z,7Z,10Z,13Z,16Z,19Z)) (SMP0077655); Cardiolipin Biosynthesis CL(16:0/22:6(4Z,7Z,10Z,13Z,16Z,19Z)/18:1(11Z)/16:0) (SMP0077656); Cardiolipin Biosynthesis CL(16:0/22:6(4Z,7Z,10Z,13Z,16Z,19Z)/18:1(11Z)/18:1(11Z)) (SMP0077657); Cardiolipin Biosynthesis CL(16:0/22:6(4Z,7Z,10Z,13Z,16Z,19Z)/18:1(11Z)/18:1(9Z)) (SMP0077658); Cardiolipin Biosynthesis CL(16:0/22:6(4Z,7Z,10Z,13Z,16Z,19Z)/18:1(11Z)/22:6(4Z,7Z,10Z,13Z,16Z,19Z)) (SMP0077659); Cardiolipin Biosynthesis CL(16:0/22:6(4Z,7Z,10Z,13Z,16Z,19Z)/18:1(9Z)/16:0) (SMP0077660); Cardiolipin Biosynthesis CL(16:0/22:6(4Z,7Z,10Z,13Z,16Z,19Z)/18:1(9Z)/18:1(11Z)) (SMP0077661); Cardiolipin Biosynthesis CL(16:0/22:6(4Z,7Z,10Z,13Z,16Z,19Z)/18:1(9Z)/18:1(9Z)) (SMP0077662); Cardiolipin Biosynthesis CL(16:0/22:6(4Z,7Z,10Z,13Z,16Z,19Z)/18:1(9Z)/22:6(4Z,7Z,10Z,13Z,16Z,19Z)) (SMP0077663); Cardiolipin Biosynthesis CL(16:0/22:6(4Z,7Z,10Z,13Z,16Z,19Z)/18:2(9Z,12Z)/16:0) (SMP0077664); Cardiolipin Biosynthesis CL(16:0/22:6(4Z,7Z,10Z,13Z,16Z,19Z)/18:2(9Z,12Z)/18:2(9Z,12Z)) (SMP0077665); Cardiolipin Biosynthesis CL(16:0/22:6(4Z,7Z,10Z,13Z,16Z,19Z)/18:2(9Z,12Z)/22:6(4Z,7Z,10Z,13Z,16Z,19Z)) (SMP0077666); Cardiolipin Biosynthesis CL(16:0/22:6(4Z,7Z,10Z,13Z,16Z,19Z)/20:4(5Z,8Z,11Z,14Z)/16:0) (SMP0077667); Cardiolipin Biosynthesis CL(16:0/22:6(4Z,7Z,10Z,13Z,16Z,19Z)/20:4(5Z,8Z,11Z,14Z)/20:4(5Z,8Z,11Z,14Z)) (SMP0077668); Cardiolipin Biosynthesis CL(16:0/22:6(4Z,7Z,10Z,13Z,16Z,19Z)/20:4(5Z,8Z,11Z,14Z)/22:6(4Z,7Z,10Z,13Z,16Z,19Z)) (SMP0077669); Cardiolipin Biosynthesis CL(16:0/22:6(4Z,7Z,10Z,13Z,16Z,19Z)/22:5(4Z,7Z,10Z,13Z,16Z)/16:0) (SMP0077670); Cardiolipin Biosynthesis CL(16:0/22:6(4Z,7Z,10Z,13Z,16Z,19Z)/22:5(4Z,7Z,10Z,13Z,16Z)/22:5(4Z,7Z,10Z,13Z,16Z)) (SMP0077671)

Protein: Dihydroxyacetone phosphate acyltransferase (gene GNPAT, UniProt A4IF87, BMDBP00212) (part 2 of 47)